Organism: Homo sapiens
Category: Metabolite Pathway / Disease

Summary:
Sarcosine is a compound derived from the amino acid glycine and is involved in both its synthesis and degradation, and is an intermediate in the metabolism of choline to glycine. In cases of prostate cancer, the cancer cells seem to produce higher levels of sarcosine. Elevated levels of sarcosine found in the urine of patients with prostate cancer, and it has been suggested that these elevated levels are responsible for the development of the cancer. This pathway begins with choline’s transport into the mitochondrial matrix via xolute carrier family protein 44 A1 and the choline transporter-like protein 2. Once in the matrix, choline is oxidized to betaine aldehyde by choline dehydrogenase, and in the process reduces an acceptor. Betaine aldehyde is then converted to betaine by the addition of a water molecule by alpha-aminoadipic semialdehyde dehydrogenase. Following this, betaine is transported out of the mitochondria by an unknown transporter, where it then reacts with homocysteine to form dimethylglycine and L-methionine in a reaction catalyzed by betaine-homocysteine S-methyltransferase 1. The dimethylglycine is then transported back into the mitochondrial matrix by another unknown transporter, where it can react with tetrahydrofolate to form sarcosine and 5-methyltetrahydrofolic acid in a reaction catalyzed by dimethylglycine dehydrogenase. In at least some cases of prostate cancer cells, the SARDH gene is mutated, which encodes the sarcosine dehydrogenase protein. This can lead to an increase of sarcosine in the cells, as sarcosine dehydrogenase typically converts sarcosine to glycine, which is then converted to and from L-serine by serine hydroxymethyltransferase. With a non-functional or less functional enzyme, sarcosine levels will be increased, and serine and glycine levels will be reduced. A separate set of reactions outside of the mitochondria begins with the L-methionine produced by betaine—homocysteine S-methyltransferase 1, which is then converted to S-adenosylmethionine by a complex consisting of S-adenosylmethionine synthase and methionine adenosyltransferase. S-adenosylmethionine then reacts with glycine reversibly to form S-adenosylhomocysteine, as well as sarcosine. The expression of the gene encoding glycine N-methyltransferase, GNMT, can also be elevated in cancer tissues, leading to an increased concentration of sarcosine outside of the mitochondria as well.

Reactions and transport:
1. Transport: Choline => Choline [Mitochondrion]; transporter: solute carrier family 44 (SLC44A1, SLC44A2)
2. Acceptor + Choline => Reduced acceptor + Betaine aldehyde; catalysed by Choline dehydrogenase, mitochondrial (CHDH); EC 1.1.99.1
3. Water + NAD + Betaine aldehyde => Betaine + NADH; catalysed by Alpha-aminoadipic semialdehyde dehydrogenase (ALDH7A1)
4. Transport: Betaine [Mitochondrion] => Betaine
5. Betaine + Homocysteine => Dimethylglycine + L-Methionine; catalysed by Betaine--homocysteine S-methyltransferase 1 (BHMT); EC 2.1.1.5
6. Transport: Dimethylglycine => Dimethylglycine [Mitochondrion]
7. Dimethylglycine + Tetrahydrofolate => Sarcosine + 5-Methyltetrahydrofolic acid; catalysed by Dimethylglycine dehydrogenase, mitochondrial (DMGDH)
8. Sarcosine + S-Adenosylhomocysteine <=> Glycine + S-Adenosylmethionine; catalysed by Glycine N-methyltransferase (GNMT); EC 2.1.1.20
9. Homocysteine + 5-Methyltetrahydrofolic acid => Tetrahydrofolic acid + L-Methionine; catalysed by Methionine synthase (MTR); EC 2.1.1.13
10. Tetrahydrofolic acid + L-Serine <=> 5,10-Methylene-THF + Water + Glycine; catalysed by Serine hydroxymethyltransferase, cytosolic (SHMT1); EC 2.1.2.1
11. Water + L-Methionine + Adenosine triphosphate => Pyrophosphate + Phosphate + S-Adenosylmethionine; catalysed by S-adenosylmethionine synthase (MAT2A, MAT2B); EC 2.5.1.6
12. Sarcosine + Tetrahydrofolate => 5-Methyltetrahydrofolic acid + Glycine; catalysed by Sarcosine dehydrogenase, mitochondrial (SARDH)
13. Tetrahydrofolate + L-Serine <=> 5-Methyltetrahydrofolic acid + Glycine; catalysed by Serine hydroxymethyltransferase, mitochondrial (SHMT2); EC 2.1.2.1

Proteins:
Methionine synthase (MTR, Q99707); S-adenosylmethionine synthase isoform type-2 (MAT2A, P31153); Glycine N-methyltransferase (GNMT, Q14749); Alpha-aminoadipic semialdehyde dehydrogenase (ALDH7A1, P49419); solute carrier family 44 A1 (SLC44A1, Q8WWI5); Serine hydroxymethyltransferase, cytosolic (SHMT1, P34896); Choline transporter-like protein 2 (SLC44A2, Q8IWA5); Sarcosine dehydrogenase, mitochondrial (SARDH, Q9UL12); Serine hydroxymethyltransferase, mitochondrial (SHMT2, P34897); Methionine adenosyltransferase 2 subunit beta (MAT2B, Q9NZL9); Choline dehydrogenase, mitochondrial (CHDH, Q8NE62); Dimethylglycine dehydrogenase, mitochondrial (DMGDH, Q9UI17); Betaine--homocysteine S-methyltransferase 1 (BHMT, Q93088)

Metabolites:
5,10-Methylene-THF; 5-Methyltetrahydrofolic acid; Acceptor; Adenosine triphosphate; Choline; Dimethylglycine; Glycine; Homocysteine; L-Methionine; L-Serine; NAD; NADH; Phosphate; Pyrophosphate; Reduced acceptor; S-Adenosylhomocysteine; S-Adenosylmethionine; Sarcosine; Tetrahydrofolate; Tetrahydrofolic acid; Water; Betaine; Betaine aldehyde

References:
PMID 23633921, PMID 23797698, PMID 10677542, PMID 11698453, PMID 15715662, PMID 17926100, PMID 20665236, PMID 16641997

Pathway: Sarcosine Oncometabolite Pathway (SMP0002313, PW002387)